ERK pathway in Huntington's disease
Homo sapiens pathway, WikiPathways WP3853
Classified as: Huntington's disease; Huntington's disease pathway; signaling pathway; disease pathway

This ERK pathway is implicated in Huntington's disease. The ligands BDNF, EGF, and Glu bind to their respective receptors (TrkB, EGFR, mGluR) and start a signal transduction pathway starting with RAS and RAF1, which leads to the stimulation of MEK then ERK. ERK promotes function of MSK1 (a downstream kinase), ElK1 and CREB (transcription factors), and caspases 3/7 (apoptotic molecules). These downstream targets are implicated in producing the effects of Huntington's disease at the cellular level. This pathway is based on Figure 1 from Bodai et al.

Proteins on this pathway have targeted assays available via the CPTAC Assay Portal

Interactions:
- HTT -| EGF
- HTT stimulates Glutamate
- HTT -| BDNF
- HTT stimulates (MAPK1, MAPK3)
- EGF -> EGFR
- EGFR -> RAS (HRAS)
- RAS (HRAS) -> RAF1
- RAF1 -> (MAP2K1, MAP2K2)
- (MAP2K1, MAP2K2) -> (MAPK1, MAPK3)
- (MAPK1, MAPK3) -> MSK1 (RPS6KA5)
- (MAPK1, MAPK3) -> (CREB (CREB1), ELK1)
- (MAPK1, MAPK3) -> (CASP7, CASP3)
- Glutamate -> GRM1
- GRM1 -> RAF1
- BDNF -> NTRK2
- NTRK2 -> RAS (HRAS)

Genes and proteins (17): CREB1, CASP7, HRAS, CASP3, NTRK2, RPS6KA5, GRM1, ELK1, MAPK1, BDNF, HTT, EGF, EGFR, RAF1, MAP2K1, MAP2K2, MAPK3

Metabolites: Glutamate

Diagram labels: Ligands; Receptors; Signal transducers; Downstream targets; Downstream kinases; Transcription factors; Apoptotic molecules
Notes on components:
- HTT: mutant Huntingtin
References:
- Bodai L et al. (2012) A novel target for Huntington's disease: ERK at the crossroads of signaling. The ERK signaling pathway is implicated in Huntington's disease and its upregulation ameliorates pathology. Bioessays. PMID 22334892